Curated chemical-gene interactions, Comparative Toxicogenomics Database
Organism: Oncorhynchus mykiss

Interactions in context:
- [cadmium telluride co-treated with the compound] results in increased expression of ACTB mRNA (PMID 20596552)
- [cadmium telluride co-treated with the compound] results in decreased expression of C1R mRNA (PMID 20596552)
- [cadmium telluride co-treated with the compound] results in increased expression of CST3 mRNA (PMID 20596552)
- [cadmium telluride co-treated with the compound] results in decreased expression of CXCR4 mRNA (PMID 20596552)
- [cadmium telluride co-treated with the compound] results in decreased expression of CYGB mRNA (PMID 20596552)
- [cadmium telluride co-treated with the compound] results in increased expression of CYP1A1 mRNA (PMID 20596552)
- [cadmium telluride co-treated with the compound] results in increased expression of CYP2K4 mRNA (PMID 20596552)
- [cadmium telluride co-treated with the compound] results in decreased expression of DBT mRNA (PMID 20596552)
- [cadmium telluride co-treated with the compound] results in decreased expression of GAPDH mRNA (PMID 20596552)
- [cadmium telluride co-treated with the compound] results in increased expression of GLULB mRNA (PMID 20596552)
- [cadmium telluride co-treated with the compound] results in increased expression of HBA1 mRNA (PMID 20596552)
- [cadmium telluride co-treated with the compound] results in increased expression of MT1A mRNA (PMID 20596552)
- [cadmium telluride co-treated with the compound] results in increased expression of MYC mRNA (PMID 20596552)
- [cadmium telluride co-treated with the compound] results in decreased expression of MYH1 mRNA (PMID 20596552)
- [cadmium telluride co-treated with the compound] results in decreased expression of MYOD1 mRNA (PMID 20596552)
- [cadmium telluride co-treated with the compound] results in decreased expression of OPN1MW mRNA (PMID 20596552)
- [cadmium telluride co-treated with the compound] results in decreased expression of PRLR mRNA (PMID 20596552)
- [cadmium telluride co-treated with the compound] results in increased expression of RBP4 mRNA (PMID 20596552)
- [cadmium telluride co-treated with the compound] results in increased expression of RPL23A mRNA (PMID 20596552)
- [cadmium telluride co-treated with the compound] results in increased expression of RPS6 mRNA (PMID 20596552)
- [cadmium telluride co-treated with the compound] results in increased expression of UBA52 mRNA (PMID 20596552)
- [cadmium telluride co-treated with the compound] results in decreased expression of UCN mRNA (PMID 20596552)
- [cadmium telluride co-treated with the compound] results in decreased expression of VLDLR mRNA (PMID 20596552)
- [cadmium telluride co-treated with the compound] results in increased expression of ZP2.3 mRNA (PMID 20596552)

Compound: cadmium sulfide (MeSH C034939)
